snRNA-activating protein complex subunit 4
KEGG ortholog K09453
Symbol: SNAPC4

Diseases
Neurodevelopmental disorder with movement abnormalities or hypotonia (H02397)

Functional classification
KEGG Orthology (KO) > Brite Hierarchies > Protein families: genetic information processing > Transcription factors
KEGG Orthology (KO) > Brite Hierarchies > Protein families: genetic information processing > Transcription machinery
Transcription factors > Eukaryotic type > Helix-turn-helix > Tryptophan clusters Myb, Myb-like factors
Transcription machinery > Eukaryotic type > RNA polymerase III system > Other transcription-related factors > snRNA-activating protein complex (SNAPc)

Genes in model organisms
Homo sapiens (human): SNAPC4
Mus musculus (house mouse): Snapc4
Rattus norvegicus (rat): Snapc4
Danio rerio (zebrafish): snapc4

References
Hanzlowsky A et al. Co-expression of multiple subunits enables recombinant SNAPC assembly and function for transcription by human RNA polymerases II and III. Protein Expr Purif 48:215-23 (2006) doi:10.1016/j.pep.2006.02.015
Hinkley CS et al. The small nuclear RNA-activating protein 190 Myb DNA binding domain stimulates TATA box-binding protein-TATA box recognition. J Biol Chem 278:18649-57 (2003) doi:10.1074/jbc.M204247200
